MIR19B1 (microRNA 19b-1)
Signalling relations curated in SPIKE. Organism: Homo sapiens.

- Member of: mir-19 (family)